Ortholog: CD86 antigen
KEGG ortholog K05413
Symbol: CD86

Pathways
  Virion - Adenovirus (map03267)
  Cell adhesion molecules (map04514)
  IgSF CAM signaling (map04517)
  Toll-like receptor signaling pathway (map04620)
  Intestinal immune network for IgA production (map04672)
  Type I diabetes mellitus (map04940)
  Kaposi sarcoma-associated herpesvirus infection (map05167)
  Transcriptional misregulation in cancer (map05202)
  Autoimmune thyroid disease (map05320)
  Systemic lupus erythematosus (map05322)
  Rheumatoid arthritis (map05323)
  Allograft rejection (map05330)
  Graft-versus-host disease (map05332)
  Viral myocarditis (map05416)

Functional classification
  KEGG Orthology (KO) > Brite Hierarchies > Protein families: signaling and cellular processes > Exosome
  KEGG Orthology (KO) > Brite Hierarchies > Protein families: signaling and cellular processes > CD molecules
  Exosome > Exosomal proteins > Exosomal proteins of haemopoietic cells  (B-cell, T-cell, DC-cell, reticulocyte, and mast cell)
  CD molecules > Proteins

Genes in model organisms
  Homo sapiens (human): CD86
  Mus musculus (house mouse): Cd86
  Rattus norvegicus (rat): Cd86

References
  Azuma M et al. B70 antigen is a second ligand for CTLA-4 and CD28. Nature 366:76-9 (1993) PMID:7694153
  Collins M et al. The B7 family of immune-regulatory ligands. Genome Biol 6:223 (2005) doi:10.1186/gb-2005-6-6-223
